# 4-oxobutanoate
Type: small molecule
Organism: Homo sapiens
Identifier: CHEBI:57706

Curated causal relations that act on it:
ALDH5A1 (Succinate-semialdehyde dehydrogenase, mitochondrial) down-regulates the quantity of 4-oxobutanoate (small molecule) by chemical modification.
  Evidence (PMID 19300440; Homo sapiens): Succinic semialdehyde dehydrogenase (SSADH) is involved in the final degradation step of the inhibitory neurotransmitter gamma-aminobutyric acid by converting succinic semialdehyde to succinic acid in the mitochondrial matrix.